EC 1.1.1.27: L-lactate dehydrogenase (BRENDA) (part 8 of 11)
Reaction: (S)-lactate + NAD+ = pyruvate + NADH + H+

Protein in Lactiplantibacillus plantarum: studied in [Garvie 1980, Hensel 1977b]; ldh1 (P56512) [Jin 2009]; ldh2 (P59390) [Zhang 2018]
Substrates and products in Lactiplantibacillus plantarum: pyruvate + NADH + H+ -> (S)-lactate + NAD+ [Garvie 1980]; (S)-lactate + NAD+ <=> pyruvate + NADH + H+ [Hensel 1977b]; pyruvate + NADH + H+ <=> (S)-lactate + NAD+ [Hensel 1977b]; pyruvate + NADH -> L-lactate + NAD+ (in the cell lysate of the host strain, L-LDH activity is hardly detectable during cultivation. As a consequence of transformation, the ratio between D- and L-isomers is changed due to the increment of L-lactate and the decrement of D-lactate, but there are no significant differences in total lactate concentration between the host and transformant cells. In the transformant harboring pLC18lld, L-LDH activity is detected during the entire cultivation period. L-LDH activity increases rapidly to the maximum level (0.18 U/mg protein) between the early- and mid-exponential growth phases (0-8 h), and decreases thereafter during the stationary phase) [Jin 2009]
Cofactors in Lactiplantibacillus plantarum: NADH (coenzyme) [Garvie 1980, Hensel 1977b]; NAD+ (coenzyme) [Hensel 1977b]
Activators (+) in Lactiplantibacillus plantarum: fructose 1,6-diphosphate (L-lactate dehydrogenase form which is not activated by fructose 1,6-diphosphate) [Garvie 1980]
Inhibitors (-) in Lactiplantibacillus plantarum: ADP [Garvie 1980]; ATP [Garvie 1980]; oxamate [Garvie 1980]
KM in Lactiplantibacillus plantarum: 0.02 mM for NADH [Garvie 1980]; 55 mM for (S)-lactate [Garvie 1980]
Specific activity in Lactiplantibacillus plantarum: 2350 µmol/min/mg [Hensel 1977b]
pH optimum in Lactiplantibacillus plantarum: 6 (reduction of pyruvate) [Garvie 1980]; 7.5 (oxidation of lactate) [Garvie 1980]
Cloning in Lactiplantibacillus plantarum: expressed in Leuconostoc citreum using a shuttle vector pLeuCM, change of the pyruvate carbon flux in Leuconostoc citreum from D-lactate into L-lactate by heterologous expression of L-lactate dehydrogenase [Jin 2009]
Application in Lactiplantibacillus plantarum: synthesis (production of phenyllactic acid from L-Phe by recombinant Escherichia coli coexpressing L-phenylalanine oxidase and L-lactate dehydrogenase. At optimal conditions (L-Phe 6 g/l, pH 7.5, 35°C, CDW 24.5 g/l and 200 rpm), the recombinant strain produces 1.62 g L-phenylalanine/l with a conversion of 28% from L-Phe) [Zhang 2018]
Names used in Lactiplantibacillus plantarum: L-LDH [Jin 2009]; LDH2 [Zhang 2018]

Protein in Lactuca sativa: studied in [Betsche 1979, Betsche 1981]
Natural substrates and products in Lactuca sativa: the enzyme is a component of the system regulating the cellular pH and/or controlling the concentration of reducing equivalents in the cytoplasm of leaf cells [Betsche 1981]
Substrates and products in Lactuca sativa: (S)-lactate + NAD+ <=> pyruvate + NADH + H+ [Betsche 1979, Betsche 1981]; pyruvate + NADH + H+ <=> (S)-lactate + NAD+ [Betsche 1979, Betsche 1981]; glyoxylate + NADH -> glycolate + NAD+ [Betsche 1981]; hydroxypyruvate + NADPH + H+ -> 2,3-dihydroxypropanoate + NADP+ [Betsche 1981]
Cofactors in Lactuca sativa: NAD+ (coenzyme) [Betsche 1979, Betsche 1981]; NADH (coenzyme) [Betsche 1979, Betsche 1981]
Inhibitors (-) in Lactuca sativa: 3-phosphoglycerate [Betsche 1981]; ADP [Betsche 1981]; Ala [Betsche 1981]; AMP [Betsche 1981]; ATP (competitive with respect to NADH at pH 7.0 and at pH 6.2) [Betsche 1981]; citrate [Betsche 1981]; fructose 1,6-diphosphate [Betsche 1981]; glucose 6-phosphate [Betsche 1981]; Gly [Betsche 1981]; isocitrate [Betsche 1981]; oxalate [Betsche 1981]; Ser [Betsche 1981]
KM in Lactuca sativa: 0.35 mM for pyruvate (pH 6.2) [Betsche 1981]
Source tissue in Lactuca sativa: leaf [Betsche 1979, Betsche 1981]

Protein in Saduria entomon: studied in [Mulkiewicz 2000]
Substrates and products in Saduria entomon: (S)-lactate + NAD+ <=> pyruvate + NADH + H+ [Mulkiewicz 2000]; pyruvate + NADH + H+ <=> (S)-lactate + NAD+ [Mulkiewicz 2000]
Cofactors in Saduria entomon: NAD+ (coenzyme) [Mulkiewicz 2000]; NADH (coenzyme) [Mulkiewicz 2000]
Inhibitors (-) in Saduria entomon: pyruvate (at high concentrations) [Mulkiewicz 2000]
KM in Saduria entomon: 0.08 mM for pyruvate (at 0°C and at 5°C) [Mulkiewicz 2000]; 0.12 mM for pyruvate (10°C) [Mulkiewicz 2000]; 0.13 mM for pyruvate (15°C) [Mulkiewicz 2000]; 0.14 mM for pyruvate (20°C) [Mulkiewicz 2000]; 0.15 mM for pyruvate (25°C) [Mulkiewicz 2000]; 0.18 mM for pyruvate (30°C) [Mulkiewicz 2000]; 90.04 mM for (S)-lactate [Mulkiewicz 2000]
Specific activity in Saduria entomon: 510 µmol/min/mg [Mulkiewicz 2000]
Source tissue in Saduria entomon: pectoral muscle [Mulkiewicz 2000]
Subunits in Saduria entomon: tetramer (4 * 36000, SDS-PAGE) [Mulkiewicz 2000]
Molecular weight in Saduria entomon: 36000 Da (4 * 36000, SDS-PAGE) [Mulkiewicz 2000]; 140000 Da (gel filtration) [Mulkiewicz 2000]
pH optimum in Saduria entomon: 6.5 (reduction of pyruvate) [Mulkiewicz 2000]; 9.1 (oxidation of lactate) [Mulkiewicz 2000]
Thermal stability in Saduria entomon: 65 °C (20 min, stable up to) [Mulkiewicz 2000]; 71.5 °C (20 min, 50% loss of activity) [Mulkiewicz 2000]

Protein in Clupea harengus: studied in [Gronczewska 2003]
Substrates and products in Clupea harengus: pyruvate + NADH + H+ -> (S)-lactate + NAD+ [Gronczewska 2003]
Cofactors in Clupea harengus: NADH [Gronczewska 2003]
Inhibitors (-) in Clupea harengus: NAD+ [Gronczewska 2003]
KM in Clupea harengus: 0.07 mM for pyruvate (pH 7.2, 25°C, isoenzyme LDH-A2B2) [Gronczewska 2003]; 0.09 mM for pyruvate (pH 7.6, 25°C, isoenzyme LDH-B4) [Gronczewska 2003]; 0.22 mM for pyruvate (pH 7.1, 25°C, isoenzyme LDH-A4) [Gronczewska 2003]
Source tissue in Clupea harengus: skeletal muscle (isoenzyme LDH-A4) [Gronczewska 2003]; spermatozoon (isoenzyme LDH-B4 and LDH-A2B2) [Gronczewska 2003]
pH optimum in Clupea harengus: 7.1 (reduction of pyruvate, isoenzyme LDH-A4) [Gronczewska 2003]; 7.25 (reduction of pyruvate, isoenzyme LDH-A2B2) [Gronczewska 2003]; 7.6 (reduction of pyruvate, isoenzyme LDH-B4) [Gronczewska 2003]
pH range in Clupea harengus: 5.5-8 (pH 5.5: 40% of maximal activity of isoenzyme LDH-B4 and 60% of maximal activity of isoenzyme LDH-A2B2 and LDH-A4, pH 8.0: about 60% of maximal activity of isoenzyme LDH-A4, LDH-B4 and LDH-A4B4, reduction of pyruvate) [Gronczewska 2003]
Thermal stability in Clupea harengus: 45 °C (20 min, about 10% loss of activity, isoenzyme A4) [Gronczewska 2003]; 50 °C (20 min, about 40% loss of activity of isoenzyme A4, about 10% loss of activity of isoenzyme B4, about 25% loss of activity of isoenzyme A2B2) [Gronczewska 2003]; 51 °C (20 min, about 75% loss of activity, isoenzyme A4) [Gronczewska 2003]; 53 °C (20 min, complete loss of activity of isoenzyme A4, about 40% loss of activity of isoenzyme A2B2) [Gronczewska 2003]; 55 °C (20 min, about 90% loss of activity of isoenzyme A2B2, about 15% loss of activity of isoenzyme B4) [Gronczewska 2003]; 66 °C (20 min, about 35% loss of activity of isoenzyme B4) [Gronczewska 2003]; 68 °C (20 min, about 68% loss of activity of isoenzyme B4) [Gronczewska 2003]; 71 °C (20 min, complete loss of activity of isoenzyme B4) [Gronczewska 2003]
Purification in Clupea harengus: isoenzyme LDH-A4 from muscle [Gronczewska 2003]

Protein in Taenia asiatica: studied in [Huang 2009]
Substrates and products in Taenia asiatica: pyruvate + NADH + H+ -> lactate + NAD+ [Huang 2009]
Cofactors in Taenia asiatica: NAD+ [Huang 2009]; NADH [Huang 2009]
KM in Taenia asiatica: 0.074 mM for NAD+ [Huang 2009]; 0.32 mM for NADH [Huang 2009]; 1.88 mM for pyruvate [Huang 2009]; 10.26 mM for Lactate [Huang 2009]
Specific activity in Taenia asiatica: 456 µmol/min/mg (purified protein with pyruvate as substrate) [Huang 2009]
Localisation in Taenia asiatica: membrane (embryonic membrane of oncosphere) [Huang 2009]
Source tissue in Taenia asiatica: egg (embryonic membrane of oncosphere) [Huang 2009]; surface of the tegument in adults. Is absent from internal tissues [Huang 2009]
Molecular weight in Taenia asiatica: 35200 Da (sequence analysis) [Huang 2009]
pH range in Taenia asiatica: 6.5-10 (optimal pH range for pyruvate reduction and lactate oxidation is 6.5-7.0 and 9.0-10.0, respectively) [Huang 2009]
Temperature optimum in Taenia asiatica: 45 °C (highest relative activity for both the reduction and oxidation reactions) [Huang 2009]
Temperature range in Taenia asiatica: 37-65 °C (optimal temperatures for the reduction and oxidation reactions are 37-65°C and 40-50°C, respectively) [Huang 2009]
pI in Taenia asiatica: 8.03 (theoretical isoelectric point) [Huang 2009]
Cloning in Taenia asiatica: into plasmid pET-30a and expressed with a His tag in Escherichia coli BL21/DE3 [Huang 2009]
Purification in Taenia asiatica: by His bind purification [Huang 2009]
Application in Taenia asiatica: drug development (LDH is a potential drug target and candidate antigen for immunodiagnosis (LDH can be recognized in serum from swine or patient infected with Taenia asiatica) and vaccine for taeniasis and viscero-cysticercosis caused by Taenia asiatica) [Huang 2009]
Names used in Taenia asiatica: lactate dehydrogenase [Huang 2009]; LDH [Huang 2009]

Protein in Streptococcus uberis: studied in [Garvie 1980]; fructose 1,6-diphosphate dependent enzyme [Williams 1986]
Substrates and products in Streptococcus uberis: fructose 1,6-diphosphate activated enzymes are virtually nonreversible, enzymes which do not require fructose 1,6-diphosphate catalyze reversible reactions [Garvie 1980]; pyruvate + NADH + H+ -> (S)-lactate + NAD+ [Garvie 1980]; (S)-lactate + NAD+ <=> pyruvate + NADH + H+ [Williams 1986]; pyruvate + NADH + H+ <=> (S)-lactate + NAD+ [Williams 1986]
Cofactors in Streptococcus uberis: NADH (coenzyme) [Garvie 1980, Williams 1986]; NAD+ (coenzyme) [Williams 1986]
Activators (+) in Streptococcus uberis: fructose 1,6-diphosphate (L-lactate dehydrogenase form which is activated by fructose 1,6-diphosphate) [Garvie 1980]; fructose 1,6-diphosphate (dependent on) [Williams 1986]
KM in Streptococcus uberis: 0.024 mM for NADH [Williams 1986]; 0.23 mM for NAD+ [Williams 1986]; 1.75 mM for pyruvate [Williams 1986]; 109 mM for (S)-lactate [Williams 1986]
Specific activity in Streptococcus uberis: 1422 µmol/min/mg [Williams 1986]
Subunits in Streptococcus uberis: tetramer (4 * 35900, SDS-PAGE) [Williams 1986]
Molecular weight in Streptococcus uberis: 35900 Da (4 * 35900, SDS-PAGE) [Williams 1986]; 144000 Da (equilibrium sedimentation) [Williams 1986]
pH optimum in Streptococcus uberis: 5.5 [Garvie 1980, Williams 1986]
pH range in Streptococcus uberis: 4.3-8 (no activity below pH 4.3 and above pH 8.0) [Williams 1986]
Storage in Streptococcus uberis: -5°C, precipitated from phosphate buffer with (NH4)2SO4 and storage in the supernatant solution, stable for several weeks [Williams 1986]

Protein in Rhizopus delemar: studied in [Skory 2009]
Substrates and products in Rhizopus delemar: pyruvate + NADH + H+ -> lactate + NAD+ [Skory 2009]
Activators (+) in Rhizopus delemar: presence of an amino terminal fusion with a small ubiquitin-related modifier, SUMO, increases the oxidative activity per micromol protein by more than 100fold, while having little effect on the reductive LDH activity [Skory 2009]
Inhibitors (-) in Rhizopus delemar: fructose 1,6-bisphosphate (10 mM significantly inhibits LDHB by 23% in a non-competitive manner. Level of inhibition seems to be even more pronounced at pH 6.2, compared to the optimal pH 6.8. At the more acidic pH and in the presence of 10 mM, LDHB shows a 42% decrease in activity) [Skory 2009]
Ki in Rhizopus delemar: 28.8 mM for fructose 1,6-bisphosphate (LDHB) [Skory 2009]
KM in Rhizopus delemar: 5 mM for pyruvate (LDHB, in the presence of 0.25 mM NADH) [Skory 2009]; 7.7 mM for pyruvate (LDHB, in the presence of 0.2 mM NADH) [Skory 2009]; 8.4 mM for pyruvate (LDHB, in the presence of 0.15 mM NADH) [Skory 2009]; 15 mM for pyruvate (LDHB, in the presence of 0.125 mM NADH) [Skory 2009]; 105.1 mM for Lactate (LDHB, in the presence of 3.75 mM NAD+) [Skory 2009]
kcat in Rhizopus delemar: 142 s-1 for pyruvate (LDHB, in the presence of 0.125 mM NADH) [Skory 2009]; 154 s-1 for pyruvate (LDHB, in the presence of 0.15 mM NADH) [Skory 2009]; 298 s-1 for pyruvate (LDHB, in the presence of 0.2 mM NADH) [Skory 2009]; 350 s-1 for pyruvate (LDHB, in the presence of 0.25 mM NADH) [Skory 2009]
pH optimum in Rhizopus delemar: 6.8 [Skory 2009]
pH range in Rhizopus delemar: 6.4-6.9 (LDHB, in Bis-Tris-propane buffer) [Skory 2009]
Storage in Rhizopus delemar: 4°C, glycerol and DDT containing buffer [Skory 2009]
Cloning in Rhizopus delemar: into pET-SUMO and expressed as 6× His Tag in Escherichia coli BL21 [Skory 2009]
Purification in Rhizopus delemar: on cobalt affinity resin [Skory 2009]
Names used in Rhizopus delemar: lactate dehydrogenase [Skory 2009]; LDHB [Skory 2009]

Protein in Lactobacillus acidophilus: studied in [Garvie 1980, Hensel 1977b]; ldh1 (Q5FMB0) [Lee 2017]
Substrates and products in Lactobacillus acidophilus: pyruvate + NADH + H+ -> (S)-lactate + NAD+ [Garvie 1980]; (S)-lactate + NAD+ <=> pyruvate + NADH + H+ [Hensel 1977b]; pyruvate + NADH + H+ <=> (S)-lactate + NAD+ [Hensel 1977b]
Cofactors in Lactobacillus acidophilus: NADH (coenzyme) [Garvie 1980, Hensel 1977b]; NAD+ (coenzyme) [Hensel 1977b]
Activators (+) in Lactobacillus acidophilus: fructose 1,6-diphosphate (L-lactate dehydrogenase form which is not activated by fructose 1,6-diphosphate) [Garvie 1980]
Inhibitors (-) in Lactobacillus acidophilus: iodoacetamide (slight) [Garvie 1980]; oxamate [Garvie 1980]; p-hydroxymercuribenzoate [Garvie 1980]; iodoacetate [Hensel 1977b]; p-hydroxymercuribenzoate (slight) [Hensel 1977b]
KM in Lactobacillus acidophilus: 0.069 mM for NADH [Garvie 1980]; 360 mM for (S)-lactate [Garvie 1980]
Specific activity in Lactobacillus acidophilus: 2460 µmol/min/mg [Hensel 1977b]
pH optimum in Lactobacillus acidophilus: 5.3 (reduction of pyruvate) [Garvie 1980]; 7.8 (oxidation of lactate) [Garvie 1980]
Application in Lactobacillus acidophilus: synthesis (engineering of Kluyveromyces marxianus to express and coexpress various heterologous LDH enzymes for L-lactic acid production. LDH enzymes originating from Staphylococcus epidermidis (SeLDH, optimal at pH 5.6), Lactobacillus acidophilus (LaLDH, optimal at pH 5.3), and Bos taurus (BtLDH, optimal at pH 9.8) are functionally expressed individually and in combination. A strain co-expressing SeLDH and LaLDH produces 16.0 g/l L-lactic acid, whereas the strains expressing those enzymes individually produces only 8.4 and 6.8 g/l, respectively. This coexpressing strain produces 24.0 g/l L-lactic acid with a yield of 0.48 g/g glucose in the presence of CaCO3) [Lee 2017]
Names used in Lactobacillus acidophilus: LDH1 [Lee 2017]

Protein in Lactobacillus sp.: studied in [Li 2008]
Natural substrates and products in Lactobacillus sp.: (S)-lactate + NAD+ <=> pyruvate + NADH + H+ [Li 2008]; phenylpyruvate + NADH <=> phenyllactate + NAD+ [Li 2008]
Cofactors in Lactobacillus sp.: NAD+ [Li 2008]; NADH [Li 2008]
KM in Lactobacillus sp.: 0.32 mM for pyruvate (pH 6.5, 30°C, purified enzyme) [Li 2008]; 1.76 mM for phenylpyruvate (pH 6.5, 30°C, purified enzyme) [Li 2008]
Specific activity in Lactobacillus sp.: 203.3 µmol/min/mg (purified native enzyme, substrate pyruvate) [Li 2008]
Subunits in Lactobacillus sp.: dimer (2 * 39000, SDS-PAGE) [Li 2008]
Molecular weight in Lactobacillus sp.: 39000 Da (2 * 39000, SDS-PAGE) [Li 2008]; 78000 Da (gel filtration) [Li 2008]
pH optimum in Lactobacillus sp.: 6 (with substrate phenylpyruvate) [Li 2008]
pH range in Lactobacillus sp.: 3-9 (activity range, the enzyme is inactive below pH 3.0 and above pH 9.0) [Li 2008]
Temperature optimum in Lactobacillus sp.: 40 °C (with substrate phenylpyruvate) [Li 2008]
Temperature range in Lactobacillus sp.: 20-70 °C (90% of maximal activity at 50°C and 50% at 60°C) [Li 2008]
pH stability in Lactobacillus sp.: 4-8 (rather stable from pH 4.0 to pH 8.0, but rapid decline in activity below pH 4.0 and above pH 8.0) [Li 2008]
Purification in Lactobacillus sp.: native enzyme 34.3fold to about 98% purity by ammonium sulfate fractionation, anion exchange chromatography, and gel filtration [Li 2008]
Application in Lactobacillus sp.: synthesis (the enzyme might be useful in the production of phenyllactate) [Li 2008]
Names used in Lactobacillus sp.: lactate dehydrogenase [Li 2008]; LDH [Li 2008]

Protein in Deinococcus radiodurans: ldh (P50933) [Coquelle 2007]
Natural substrates and products in Deinococcus radiodurans: pyruvate + NADH + H+ <=> (S)-lactate + NAD+ (LDH catalyzes the conversion of pyruvate to lactate with concomitant oxidation of NADH during the last step in anaerobic glycolysis) [Coquelle 2007]
Substrates and products in Deinococcus radiodurans: pyruvate + NADH + H+ <=> (S)-lactate + NAD+ (active site structure and substrate binding, overview) [Coquelle 2007]
Cofactors in Deinococcus radiodurans: NAD+ [Coquelle 2007]; NADH [Coquelle 2007]
Activators (+) in Deinococcus radiodurans: thermodynamic activation parameters, overview [Coquelle 2007]
KM in Deinococcus radiodurans: an allosteric enzyme [Coquelle 2007]; 0.21 mM for pyruvate (pH 7.0, 0°C, recombinant enzyme) [Coquelle 2007]
kcat in Deinococcus radiodurans: 884 s-1 for pyruvate (pH 7.0, 0°C, recombinant enzyme) [Coquelle 2007]
Source tissue in Deinococcus radiodurans: structural features for structural stability, comparison to enzymes from other species in extreme environments [Coquelle 2007]
Subunits in Deinococcus radiodurans: primary sequence, tertiary structure modelling, analysis of the apo form and ternary complexes from crystal structure, overview [Coquelle 2007]
pH optimum in Deinococcus radiodurans: 7 (the enzyme shows a narrow pH optimum) [Coquelle 2007]
pH range in Deinococcus radiodurans: pH profile [Coquelle 2007]
Temperature optimum in Deinococcus radiodurans: 50 °C [Coquelle 2007]
Thermal stability in Deinococcus radiodurans: 60 °C (stable up to, thermal stability in relation to enzyme structure comparison to enzymes from other species in extreme environments) [Coquelle 2007]
Crystal structure in Deinococcus radiodurans: purified enzyme, hanging drop vapor diffusion technique, 8 mg/ml protein in 20% PEG 5000 MME, 0.1M bicine, pH 9.0, at room temperature, X-ray diffraction structure determination and analysis at 2.5 A resolution, molecular replacement [Coquelle 2007]
Cloning in Deinococcus radiodurans: expression in Escherichia coli strain DH5alpha [Coquelle 2007]
Purification in Deinococcus radiodurans: recombinant enzyme from Escherichia coli strain DH5alpha by heat treatment at 55°C for 90 s, hydrophobic interaction chromatography, hydroxyapatite chromatography, gel filtration, and ultrafiltration [Coquelle 2007]
Names used in Deinococcus radiodurans: lactate dehydrogenase [Coquelle 2007]; LDH [Coquelle 2007]

Protein in Enterococcus faecalis: studied in [Garvie 1980, Hardman 1987]; genes ldh-1 and ldh-2 [Joensson 2009]
Natural substrates and products in Enterococcus faecalis: L-lactate + NAD+ <=> pyruvate + NADH + H+ (the wild-type V583 strain converts glucose almost exclusively to L-lactate under anaerobic conditions) [Joensson 2009]
Substrates and products in Enterococcus faecalis: fructose 1,6-diphosphate activated enzymes are virtually nonreversible, enzymes which do not require fructose 1,6-diphosphate catalyze reversible reactions [Garvie 1980]; pyruvate + NADH + H+ -> (S)-lactate + NAD+ [Garvie 1980, Hardman 1987]; L-lactate + NAD+ <=> pyruvate + NADH + H+ [Joensson 2009]
Cofactors in Enterococcus faecalis: NADH (coenzyme) [Garvie 1980, Hardman 1987]; NAD+ [Joensson 2009]; NADH [Joensson 2009]
Metals and ions in Enterococcus faecalis: Co2+ (stimulation) [Hardman 1987]; Co2+ (activation involves association of enzyme dimers, followed by ligand binding) [Hardman 1987]; Mn2+ (stimulation) [Hardman 1987]
Activators (+) in Enterococcus faecalis: fructose 1,6-diphosphate (L-lactate dehydrogenase form which is activated by fructose 1,6-diphosphate) [Garvie 1980, Hardman 1987]; fructose 1,6-diphosphate (binding of fructose 1,6-diphosphate induces a conformational change in the enzyme which leads to increased activity, without association of enzyme subunits or dimers) [Hardman 1987]
Function in Enterococcus faecalis: the ldh-1 mutants detoxifies excess pyruvate by converting it to acetoin [Joensson 2009]; physiological function (although Ldh-2 contributes to lactate production, Ldh-1 plays the major role in energy metabolism in Enterococcus faecalis) [Joensson 2009]
Variants in Enterococcus faecalis: construction of ldh1 and ldh-2 deletion mutants and of a catalytically inactive double knockout mutant of genes ldh-1 and ldh-2 by gene replacement achieved by double-crossover homologous recombination. The ldh-2 mutant shows hardly any differences in growth and metabolism in comparison to the wild-type. The two mutants lacking ldh-1, on the other hand, produce much less lactate than the wild-type but grew to higher cell densities and have higher final pHs, phenotypes, overview [Joensson 2009]
Names used in Enterococcus faecalis: LDH-1 [Joensson 2009]; LDH-2 [Joensson 2009]

Protein in Priestia megaterium: ldh (P00345) (90 P00345) [Stangl 1987]; studied in [Waldvogel 1987]
Substrates and products in Priestia megaterium: pyruvate + NADH + H+ -> (S)-lactate + NAD+ [Waldvogel 1987]
Activators (+) in Priestia megaterium: D-fructose 1,6-bisphosphate (activates wild-type enzyme) [Waldvogel 1987]
Inhibitors (-) in Priestia megaterium: D-fructose 1,6-bisphosphate (slightly inhibits activity of hybrid enzyme constructed from fragments of the LDH genes from Bacillus stearothermophilus (coding for aa 15-100) and Bacillus megaterium (coding for aa 101-331)) [Waldvogel 1987]
KM in Priestia megaterium: 0.15 mM for NADH (measured without D-fructose 1,6-bisphosphate, wild-type enzyme) [Waldvogel 1987]; 0.18 mM for NADH (measured with D-fructose 1,6-bisphosphate, wild-type enzyme) [Waldvogel 1987]; 0.19 mM for NADH (measured with D-fructose 1,6-bisphosphate) [Waldvogel 1987]; 0.19 mM for NADH (measured without D-fructose 1,6-bisphosphate, hybrid enzyme constructed from fragments of the LDH genes from Bacillus stearothermophilus (coding for aa 15-100) and Bacillus megaterium (coding for aa 101-331)) [Waldvogel 1987]; 0.8 mM for pyruvate (measured with D-fructose 1,6-bisphosphate, wild-type enzyme) [Waldvogel 1987]; 6.8 mM for pyruvate (measured with D-fructose 1,6-bisphosphate, hybrid enzyme constructed from fragments of the LDH genes from Bacillus stearothermophilus (coding for aa 15-100) and Bacillus megaterium (coding for aa 101-331)) [Waldvogel 1987]; 7 mM for pyruvate (measured without D-fructose 1,6-bisphosphate, hybrid enzyme constructed from fragments of the LDH genes from Bacillus stearothermophilus (coding for aa 15-100) and Bacillus megaterium (coding for aa 101-331)) [Waldvogel 1987]; 34 mM for pyruvate (measured without D-fructose 1,6-bisphosphate, wild-type enzyme) [Waldvogel 1987]
Variants in Priestia megaterium: S100M (a hybrid gene is constructed from fragments of the LDH genes from Bacillus stearothermophilus (coding for aa 15-100) and Bacillus megaterium (coding for aa 101-331). The hybrid LDH, named S100M, is more thermostable than Bacillus megaterium LDH, less thermostable than Bacillus stearothermophilus LDH and unlike the two wild-type enzymes, it can not be activated by D-fructose 1,6-bisphosphate) [Waldvogel 1987]
Thermal stability in Priestia megaterium: a hybrid gene is constructed from fragments of the LDH genes from Bacillus stearothermophilus (coding for aa 15-100) and Bacillus megaterium (coding for aa 101-331). The hybrid LDH, named S100M, is more thermostable than Bacillus megaterium LDH, less thermostable than Bacillus stearothermophilus LDH and unlike the two wild-type enzymes, it can not be activated by D-fructose 1,6-bisphosphate [Waldvogel 1987]; 48 °C (30 min, stable up to) [Waldvogel 1987]; 58 °C (30 min, stable up to A hybrid gene is constructed from fragments of the LDH genes from Bacillus stearothermophilus (coding for aa 15-100) and Bacillus megaterium (coding for aa 101-331). The hybrid LDH is named S100M) [Waldvogel 1987]
Cloning in Priestia megaterium: expression in Escherichia coli HB101 using a pEMBL vector. The gene is strongly expressed in the vector used if the orientation of the insert allows the LDH promoter and the vector's lac promoter to direct transcription in the same direction [Waldvogel 1987]

Protein in Thermus thermophilus: ldh (Q5SJA1) [Coquelle 2007]
Natural substrates and products in Thermus thermophilus: pyruvate + NADH + H+ <=> (S)-lactate + NAD+ (LDH catalyzes the conversion of pyruvate to lactate with concomitant oxidation of NADH during the last step in anaerobic glycolysis) [Coquelle 2007]
Substrates and products in Thermus thermophilus: pyruvate + NADH + H+ <=> (S)-lactate + NAD+ (active site structure and substrate binding, overview) [Coquelle 2007]
Cofactors in Thermus thermophilus: NAD+ [Coquelle 2007]; NADH [Coquelle 2007]
Activators (+) in Thermus thermophilus: thermodynamic activation parameters, overview [Coquelle 2007]
KM in Thermus thermophilus: 0.16 mM for pyruvate (pH 7.0, 0°C, recombinant enzyme) [Coquelle 2007]
kcat in Thermus thermophilus: 676 s-1 for pyruvate (pH 7.0, 0°C, recombinant enzyme) [Coquelle 2007]
Source tissue in Thermus thermophilus: structural features for structural stability, comparison to enzymes from other species in extreme environments [Coquelle 2007]
Subunits in Thermus thermophilus: primary sequence, tertiary structure modelling, analysis of the apo form and ternary complexes from cyrstal structure, overview [Coquelle 2007]
pH range in Thermus thermophilus: pH profile [Coquelle 2007]
Temperature optimum in Thermus thermophilus: 90 °C (about) [Coquelle 2007]
Thermal stability in Thermus thermophilus: 90 °C (stable up to, thermal stability in relation to enzyme structure comparison to enzymes from other species in extreme environments) [Coquelle 2007]
Crystal structure in Thermus thermophilus: apo enzyme form and enzyme in ternary complex, X-ray diffraction structure determination and analysis at 2.1-2.3 A resolution, molecular replacement [Coquelle 2007]
Cloning in Thermus thermophilus: expression in Escherichia coli strain DH5alpha [Coquelle 2007]
Purification in Thermus thermophilus: recombinant enzyme from Escherichia coli strain DH5alpha by heat treatment at 70°C for 90 s, anion exchange chromatography, gel filtration, and ultrafiltration [Coquelle 2007]
Names used in Thermus thermophilus: lactate dehydrogenase [Coquelle 2007]; LDH [Coquelle 2007]

Protein in Sporolactobacillus inulinus: studied in [Wu 2019]
Substrates and products in Sporolactobacillus inulinus: 2-oxobutanoate + NADH + H+ -> 2-hydroxybutyrate + NAD+ [Wu 2019]; 2-oxovalerate + NADH + H+ -> 2-hydroxyvalerate + NAD+ [Wu 2019]; glyoxylate + NADH + H+ -> glycolate + NAD+ (best substrate of isoform LDHL1) [Wu 2019]; phenylpyruvate + NADH + H+ -> 2-hydroxy-3-phenylpropanoate + NAD+ [Wu 2019]; pyruvate + NADH + H+ -> L-lactate + NAD+ [Wu 2019]
Metals and ions in Sporolactobacillus inulinus: Fe3+ (5 mM, about 10% residual activity) [Wu 2019]
KM in Sporolactobacillus inulinus: 4.1 mM for pyruvate (isoform LDHL1, pH 7, 45°C) [Wu 2019]; 6.8 mM for pyruvate (isoform LDHL2, pH 7, 40°C) [Wu 2019]
kcat in Sporolactobacillus inulinus: 2.3 s-1 for pyruvate (isoform LDHL2, pH 7, 40°C) [Wu 2019]; 5.9 s-1 for pyruvate (isoform LDHL1, pH 7, 45°C) [Wu 2019]
kcat/KM in Sporolactobacillus inulinus: 0.3 mM-1 s-1 for pyruvate (isoform LDHL2, pH 7, 40°C) [Wu 2019]; 1.4 mM-1 s-1 for pyruvate (isoform LDHL1, pH 7, 45°C) [Wu 2019]
Subunits in Sporolactobacillus inulinus: x * 34400, isoform LDHL2, calculated from sequence and SDS-PAGE [Wu 2019]; x * 35500, isoform LDHL1, calculated from sequence and SDS-PAGE [Wu 2019]
Cloning in Sporolactobacillus inulinus: expression in Escherichia coli [Wu 2019]
Names used in Sporolactobacillus inulinus: LDHL1 [Wu 2019]; LDHL2 [Wu 2019]

References:
[Garvie 1980] Garvie, E.I. Bacterial lactate dehydrogenases (1980), Microbiol. Rev., 44, 106-139.
[Williams 1986] Williams, R.A.; Andrews, P. Purification of the fructose 1,6-bisphosphate-dependent lactate dehydrogenase from Streptococcus uberis and an investigation of its existence in different forms (1986), Biochem. J., 236, 721-727.
[Betsche 1979] Betsche, T.; Bosach, K.; Gerhardt, B. L-Lactate dehydrogenase from leaves of Capsella bursa-pastoris (L.) Med. I. Identification and partial characterization (1979), Planta, 146, 567-574.
[Betsche 1981] Betsche, T. L-Lactate dehydrogenase from leaves of higher plants. Kinetics and regulation of the enzyme from lettuce (Lactuca sativa L) (1981), Biochem. J., 195, 615-622.
[Hardman 1987] Hardman, M.J.; Pritchard, G.G. Kinetics of activation of L-lactate dehydrogenase from Streptococcus faecalis by fructose 1,6-bisphosphate and by metal ions (1987), Biochim. Biophys. Acta, 912, 185-190.
[Hensel 1977b] Hensel, R.; Mayr, U.; Fujiki, H.; Kandler, O. Comparative studies of lactate dehydrogenases in lactic acid bacteria. Amino-acid composition of an active-site region and chemical properties of the L-lactate dehydrogenase of Lactobacillus casei, Lactobacillus curvatus, Lactobacillus plantarum, and Lactobacillus acidophilus (1977), Eur. J. Biochem., 80, 83-92.
[Mulkiewicz 2000] Mulkiewicz, E.; Zietara, M.S.; Stachowiak, K.; Skorkowski, E.F. Properties of lactate dehydrogenase from the isopod, Saduria entomon (2000), Comp. Biochem. Physiol. B, 126, 337-346.
[Gronczewska 2003] Gronczewska, J.; Zietara, M.S.; Biegniewska, A.; Skorkowski, E.F. Enzyme activities in fish spermatozoa with focus on lactate dehydrogenase isoenzymes from herring Clupea harengus (2003), Comp. Biochem. Physiol. B, 134, 399-406.
[Stangl 1987] Stangl, D.; Wiederkehr, F.; Suter, F.; Zuber, H. Structure and function of L-lactate dehydrogenase from thermophilic and mesophilic bacteria, V. The complete amino-acid sequence of the mesophilic L-lactate dehydrogenase from Bacillus megaterium (1987), Biol. Chem. Hoppe-SEyler, 368, 1157-1166.
[Waldvogel 1987] Waldvogel, S.; Weber, H.; Zuber, H. Structure and function of L-lactate dehydrogenase from thermophilic and mesophilic bacteria VII (1987), Biol. Chem. Hoppe-Seyler, 368, 1391-1399.
[Li 2008] Li, X.; Jiang, B.; Pan, B.; Mu, W.; Zhang, T. Purification and partial characterization of Lactobacillus species SK007 lactate dehydrogenase (LDH) catalyzing phenylpyruvic acid (PPA) conversion into phenyllactic acid (PLA) (2008), J. Agric. Food Chem., 56, 2392-2399.
[Coquelle 2007] Coquelle, N.; Fioravanti, E.; Weik, M.; Vellieux, F.; Madern, D. Activity, stability and structural studies of lactate dehydrogenases adapted to extreme thermal environments (2007), J. Mol. Biol., 374, 547-562.
[Skory 2009] Skory, C.; Mertens, J.; Rich, J. Inhibition of Rhizopus lactate dehydrogenase by fructose 1,6-bisphosphate (2009), Enzyme Microb. Technol., 44, 242-247.
[Jin 2009] Jin, Q.; Jung, J.Y.; Kim, Y.J.; Eom, H.J.; Kim, S.Y.; Kim, T.J.; Han, N.S. Production of l-lactate in Leuconostoc citreum via heterologous expression of l-lactate dehydrogenase gene (2009), J. Biotechnol., 144, 160-164.
[Huang 2009] Huang, J.; Huang, Y.; Wu, X.; Du, W.; Yu, X.; Hu, X. Identification, expression, characterization, and immunolocalization of lactate dehydrogenase from Taenia asiatica (2009), Parasitol. Res., 104, 287-293.
[Joensson 2009] Joensson, M.; Saleihan, Z.; Nes, I.F.; Holo, H. Construction and characterization of three lactate dehydrogenase-negative Enterococcus faecalis V583 mutants (2009), Appl. Environ. Microbiol., 75, 4901-4903.
[Zhang 2018] Zhang, J.; Li, X. Novel strategy for phenyllactic acid biosynthesis from phenylalanine by whole cell recombinant Escherichia coli coexpressing L-phenylalanine oxidase and L-lactate dehydrogenase (2018), Biotechnol. Lett., 40, 165-171 .
[Lee 2017] Lee, J.; In, J.; Park, J.; Shin, J.; Park, J.; Sung, B.; Sohn, J.; Seo, J.; Park, J.; Kim, S.; Kweon, D. Co-expression of two heterologous lactate dehydrogenases genes in Kluyveromyces marxianus for L-lactic acid production (2017), J. Biotechnol., 241, 81-86 .
[Wu 2019] Wu, B.; Yu, Q.; Zheng, S.; Pedroso, M.; Guddat, L.; He, B.; Schenk, G. Relative catalytic efficiencies and transcript levels of three d- and two l-lactate dehydrogenases for optically pure d-lactate production in Sporolactobacillus inulinus (2019), MicrobiologyOpen, 8, e704 .